Pathway figure: MiRNA targets in cancer pathways
Paper: Assessing the functional association of intronic miRNAs with their host genes. Avital Steiman-Shimony, et al. RNA. 2018 Aug;24(8):991-1004. PMC6049507, F6
Text mining of the figure suggests these Homo sapiens genes: DNMT3A, CREBBP, MDM2
Text mining of the figure suggests these Mus musculus genes: Dnmt3a, Crebbp, Mdm2

Caption: MiRNA and host targets are involved in common pathways. (A) DNMT3A-hsa-miR-1301-3p cancer promoting coherent regulatory circuit. DNMT3A activates the transcription of MDM2 proto-oncogene, which represses p53 and thus prevents apoptosis. hsa-miR-1301-3p synergistically supports DNMT3A by repressing CREBBP, a cofactor of p53. A number of other pathways were also found to be statistically significantly enriched in targets of the host DNMT3A and targets of its hosted miRNA, hsa-miR-1301-3p (). (B) In the FOXO signaling pathway, DNMT3A activates MDM2, which leads to the ubiquitination and eventual proteolysis of the FOXO protein (). hsa-miR-1301-3p collaborates with its host function by repressing CREBBP, a cofactor of FOXO ().
